An enzyme

## Reaction
- Release of N-terminal glutamate (and to a lesser extent aspartate) from a peptide

This enzyme is glutamyl aminopeptidase.
EC 3.4.11.7
Class: Hydrolases > Acting on peptide bonds (peptidases) > Aminopeptidases
Also called: aminopeptidase A; aspartate aminopeptidase; angiotensinase A; glutamyl peptidase; Ca2+-activated glutamate aminopeptidase; membrane aminopeptidase II; antigen BP-1/6C3 of mouse B lymphocytes; L-aspartate aminopeptidase; angiotensinase A2

## Comment
- Ca2+-activated and generally membrane-bound. A zinc-metallopeptidase in family M1 (membrane alanyl aminopeptidase family)

## Orthologs
- glutamyl aminopeptidase (ENPEP, CD249, K11141): human ENPEP
- glutamyl aminopeptidase (pepA, K01261)

## History
- EC 3.4.11.7 created 1972

## References
- GLENNER GG et al. A mammalian peptidase specific for the hydrolysis of N-terminal alpha-L-glutamyl and aspartyl residues. Nature 194:867 (1962) PMID:13899213
- Chulkova TM and Orekhovich VN. [Molecular structure of aminopeptidase A from bovine kidney] Biokhimiia 44:1539-41 (1979) PMID:508862
- Danielsen EM et al. Proteins of the kidney microvillar membrane. Aspartate aminopeptidase: purification by immunoadsorbent chromatography and properties of the detergent- and proteinase-solubilized forms. Biochem J 189:591-603 (1980) PMID:7011318
- Tobe H et al. Purification by affinity chromatography using amastatin and properties of aminopeptidase A from pig kidney. Biochim Biophys Acta 613:459-68 (1980) PMID:7448199
- Wu Q et al. Molecular cloning of the murine BP-1/6C3 antigen: a member of the zinc-dependent metallopeptidase family. Proc Natl Acad Sci U S A 87:993-7 (1990) PMID:1689065
